ARL4C: innate immunity interactions
Curated in InnateDB. Organism: Homo sapiens.

APP physically associates with ARL4C (physical association). protein array, PMID 21832049